Organism: Eucalyptus globulus (Tasmanian blue gum)

Member: Probable cinnamyl alcohol dehydrogenase, gene CAD, UniProt O64969, EC 1.1.1.195
  (E)-cinnamaldehyde + NADPH + H(+) => (E)-cinnamyl alcohol + NADP(+) [RHEA:10392]
  (E)-coniferaldehyde + NADPH + H(+) => (E)-coniferol + NADP(+) [RHEA:22444]
  (E)-sinapaldehyde + NADPH + H(+) => (E)-sinapyl alcohol + NADP(+) [RHEA:45704]
  (E)-4-coumaraldehyde + NADPH + H(+) => (E)-4-coumaroyl alcohol + NADP(+) [RHEA:45724]
  (E)-caffeyl aldehyde + NADPH + H(+) => (E)-caffeyl alcohol + NADP(+) [RHEA:45728]
  Cofactors: Zn(2+)
  Function: Involved in lignin biosynthesis. Catalyzes the final step specific for the production of lignin monomers. Catalyzes the NADPH-dependent reduction of coniferaldehyde, 5-hydroxyconiferaldehyde, sinapaldehyde, 4-coumaraldehyde and caffeyl aldehyde to their respective alcohols.
  Evidence for the pathway: by similarity
Member: Caffeoyl-CoA O-methyltransferase 2, gene CCOAOMT2, UniProt Q9SWB8, EC 2.1.1.104
  (E)-caffeoyl-CoA + S-adenosyl-L-methionine = (E)-feruloyl-CoA + S-adenosyl-L-homocysteine + H(+) [RHEA:16925]
  Cofactors: a divalent metal cation
  Function: Methylates caffeoyl-CoA to feruloyl-CoA and 5-hydroxyferuloyl-CoA to sinapoyl-CoA. Plays a role in the synthesis of feruloylated polysaccharides. Involved in the reinforcement of the plant cell wall. Also involved in the responding to wounding or pathogen challenge by the increased formation of cell wall-bound ferulic acid polymers.
Member: Caffeoyl-CoA O-methyltransferase 1, gene CCOMT, UniProt O81185, EC 2.1.1.104
  (E)-caffeoyl-CoA + S-adenosyl-L-methionine = (E)-feruloyl-CoA + S-adenosyl-L-homocysteine + H(+) [RHEA:16925]
  Cofactors: a divalent metal cation
  Function: Methylates caffeoyl-CoA to feruloyl-CoA and 5-hydroxyferuloyl-CoA to sinapoyl-CoA. Plays a role in the synthesis of feruloylated polysaccharides. Involved in the reinforcement of the plant cell wall. Also involved in the responding to wounding or pathogen challenge by the increased formation of cell wall-bound ferulic acid polymers.
Member: Caffeic acid 3-O-methyltransferase, gene COMT1, UniProt Q9SWC2, EC 2.1.1.68
  (E)-caffeate + S-adenosyl-L-methionine = (E)-ferulate + S-adenosyl-L-homocysteine + H(+) [RHEA:20225]
  Function: Catalyzes the conversion of caffeic acid to ferulic acid and of 5-hydroxyferulic acid to sinapic acid. The resulting products may subsequently be converted to the corresponding alcohols that are incorporated into lignins.

Pathway: phenylpropanoid biosynthesis (aromatic compound metabolism) in Eucalyptus globulus (Tasmanian blue gum).
